Organism: Homo sapiens

Regulation collected from pathway and interaction resources:
- AR (Androgen receptor) regulates transcription of [this gene product] [HTRIdb; PMID 20610535]
- FOXP3 (Forkhead box protein P3) regulates transcription of [this gene product] [HTRIdb; PMID 20554955]

Intercellular roles and location: intracellular

Target: MRPL36
Identifier: Q9P0J6
Protein name: Large ribosomal subunit protein bL36m